A compound

[Properties]
* Formula: C4H9NO
* Exact mass: 87.0684
* Mol weight: 87.1204

Name of this compound: 2-(1-Aziridinyl)ethanol
KEGG compound C19332
Also called: 1-Aziridineethanol

[Cross-references]
* CAS: 1072-52-2
* PubChem: 124490004
* ChEBI: 82393
